Reaction: NADH (MNXM10) + a (2E)-5-methylhex-2-enoyl-[acp] (MNXM1133910) + H(+) (MNXM1) = a 5-methylhexanoyl-[acp] (MNXM1133909) + NAD(+) (MNXM8)
Mass and charge balanced.

The same reaction in each source database:
- MetaCyc: a 5-methylhexanoyl-[acp] + NAD+ <= a (2E)-5-methylhex-2-enoyl-[acp] + NADH + H+

Names: enoyl-[acyl-carrier-protein] reductase (NADH)
EC numbers: 1.3.1.9 (enoyl-[acyl-carrier-protein] reductase (NADH))
Source identifiers: MetaCyc RXN-21647
MetaNetX MNXR193294
